MNXR110825: R07117

Reaction: Glutathione episulfonium ion (MNXM1103628) + H2O (WATER) = H(+) (MNXM1) + S-(2-hydroxyethyl)glutathione (MNXM5922)
Mass and charge balanced.
Compounds:
- Glutathione episulfonium ion (MNXM1103628; chebi:34777), C12H20N3O6S, charge 1, SMILES N[C@@H](CCC(=O)N[C@@H](C[S+]1CC1)C(=O)NCC(=O)O)C(=O)O
- H2O (WATER; mnx:WATER), H2O, charge 0, SMILES [H]O[H]
- H(+) (MNXM1; mnx:PROTON), H, charge 1, SMILES [H+]
- S-(2-hydroxyethyl)glutathione (MNXM5922; chebi:35896), C12H21N3O7S, charge 0, SMILES N[C@@H](CCC(=O)N[C@@H](CSCCO)C(=O)NCC(=O)O)C(=O)O

The same reaction in each source database:
- KEGG R07117: Glutathione episulfonium ion + H2O <=> S-(2-Hydroxyethyl)glutathione
- ModelSEED rxn04920 (R07117): H2O + Glutathione episulfonium ion = H+ + S-(2-Hydroxyethyl)glutathione
- ModelSEED rxn31822 (rxn934_m): H2O + Glutathione episulfonium ion = H+ + S-(2-Hydroxyethyl)glutathione
- ModelSEED rxn31823 (rxn934_p): H2O + Glutathione episulfonium ion = H+ + S-(2-Hydroxyethyl)glutathione
- ModelSEED rxn31824 (rxn934_r): H2O + Glutathione episulfonium ion = H+ + S-(2-Hydroxyethyl)glutathione
- ModelSEED rxn31825 (rxn934_v): H2O + Glutathione episulfonium ion = H+ + S-(2-Hydroxyethyl)glutathione
- VMH HMR_7104: Water + Glutathione episulfonium ion => h + S-(2-Hydroxyethyl)glutathione
